Tetrahydrofolate interconversion in Salmonella schwarzengrund (strain CVM19633)

Class: One-carbon metabolism

Member: Bifunctional protein FolD, gene folD (SeSA_A0587), UniProt B4TN64, EC 1.5.1.5, 3.5.4.9
  (6R)-5,10-methylene-5,6,7,8-tetrahydrofolate + NADP(+) = (6R)-5,10-methenyltetrahydrofolate + NADPH [RHEA:22812]
  (6R)-5,10-methenyltetrahydrofolate + H2O = (6R)-10-formyltetrahydrofolate + H(+) [RHEA:23700]
  Function: Catalyzes the oxidation of 5,10-methylenetetrahydrofolate to 5,10-methenyltetrahydrofolate and then the hydrolysis of 5,10-methenyltetrahydrofolate to 10-formyltetrahydrofolate.
  Evidence for the pathway: by sequence model
Member: Serine hydroxymethyltransferase, gene glyA (SeSA_A2796), UniProt B4TRY8, EC 2.1.2.1
  (6R)-5,10-methylene-5,6,7,8-tetrahydrofolate + glycine + H2O = (6S)-5,6,7,8-tetrahydrofolate + L-serine [RHEA:15481]
  Cofactors: pyridoxal 5'-phosphate
  Location: Cytoplasm
  Evidence for the pathway: by sequence model
